Relations of Homo sapiens RALGAPB in Comparative Toxicogenomics Database, through Pathway Commons
Pathway Commons computed the links between genes from records about chemicals. Many just mean that two genes share a chemical or a treatment in the cited papers.

RALGAPB has its state changed by AQP7 [PMID 11972053, 32406909]; AQP9 [PMID 11972053, 19341753, 32406909]; AS3MT [PMID 28537708, 32406909]; CTSL [PMID 23968587, 32406909]; GSTO1 [PMID 16930657, 32406909]; PNP [PMID 12928150, 19248796, 32406909]; SLCO1B1 [PMID 16479312, 32406909].
RALGAPB is affected by (-)-epigallocatechin 3-gallate [PMID 31195006]; 2,2',4,4'-Tetrabromodiphenyl ether [PMID 31675489]; 2,4-dibromophenyl 2,4,6-tribromophenyl ether [PMID 31675489]; 3,3',5,5'-tetrabromobisphenol A [PMID 31675489]; FR900359 [PMID 37730182]; Resveratrol [PMID 23557933]; aflatoxin B1 [PMID 27153756]; arsenite(3-) [PMID 32406909]; atrazine [PMID 22378314]; benzo[a]pyrene [PMID 21632981, 27901495]; benzo[a]pyrene diol epoxide I [PMID 26238291]; bisphenol A [PMID 29097150, 29275510]; bisphenol F [PMID 31601247]; caffeine [PMID 31195006, 35688186]; cisplatin [PMID 27392435, 27594783]; coumarin [PMID 35688186]; ethyl methanesulfonate [PMID 23649840]; formaldehyde [PMID 23649840]; fulvestrant [PMID 31601247]; methotrexate [PMID 24449571]; methyl methanesulfonate [PMID 23649840]; paracetamol [PMID 21420995, 22230336]; sodium arsenite [PMID 21457566]; sunitinib [PMID 31533062]; temozolomide [PMID 31758290].
RALGAPB is in a complex with G3BP1.